UBA1 (ubiquitin-like modifier activating enzyme 1)
Signalling relations curated in SPIKE. Organism: Homo sapiens.

- Upstream: UBB regulates (effect not stated) UBA1. Extracted automatically from Kegg XML filespath:hsa05020
- Downstream: UBA1 regulates (effect not stated) UBE2J2. Extracted automatically from Kegg XML filespath:hsa05020
- Interacts with: ALG3 (IP) [PMID 16713569]; SEMA3F (IP) [PMID 16169070, 16713569]; GAN (Y2H) [PMID 16227972, 17145710]; MGMT (IP) [PMID 16713569]; YWHAZ [PMID 15161933]; HSP90AB1 (Y2H) [PMID 16263121, 17145710]; UBE2I [PMID 17956732]; UBE2J1 (Y2H) [PMID 19549727]; CTSL (IP) [PMID 16713569]; DDX41 (IP) [PMID 16713569]; TMCC2 (IP) [PMID 16169070, 16713569]; GLI2 (IP) [PMID 16713569]; ALAS2 (IP) [PMID 16713569]; HSPH1 (IP) [PMID 16713569]; TSSC4 (IP) [PMID 16169070, 16713569]; TAF9 (IP) [PMID 16713569]